GRAP2: pathway-derived functional interactions
Reactome functional interaction network. Organism: Homo sapiens.

GRAP2 acts on [activation, catalysis] CDC42.
GRAP2 acts on [activation] HRAS, MAP3K1, MAP3K7, PRKCQ, WAS.
GRAP2 acts on [catalysis, same complex, shared input] RAC1.
GRAP2 acts on [catalysis] NRAS.
GRAP2 acts on and is acted on by [catalysis, same complex, same reaction, shared input] ITK, LAT, LCP2, PLCG1, VAV1.
GRAP2 acts on and is acted on by [catalysis, same complex, shared input] BTK, GRB2, PLCG2, SHC1, SOS1, TEC, VAV2, VAV3.
GRAP2 is acted on by [activation, catalysis, same complex, same reaction, shared input] LCK.
GRAP2 is acted on by [activation, catalysis, same reaction] B2M, CD247, CD3D, CD3E, CD3G, ZAP70.
GRAP2 is acted on by [activation, catalysis] CD4, HLA-DRA, HLA-DRB1.
GRAP2 is acted on by [activation, same reaction] CD8A, CD8B, HLA-A, TRAV3, TRB.
GRAP2 is acted on by [catalysis, same complex, shared input] FYN, LYN.
GRAP2 is acted on by [catalysis] HLA-DPA1, HLA-DPB1, HLA-DQA1, HLA-DQA2, HLA-DQB1, HLA-DQB2, HLA-DRB3, HLA-DRB4, HLA-DRB5, HLA-E, IGHE, IGHV, IGHV1-2, IGHV1-46, IGHV1-69, IGHV2-5, IGHV2-70, IGHV3-11, IGHV3-13, IGHV3-23, IGHV3-30, IGHV3-33, IGHV3-48, IGHV3-53, IGHV3-7, IGHV3-9, IGHV4-34, IGHV4-39, IGHV4-59, IGHV7-81, IGKC, IGKV1-12, IGKV1-16, IGKV1-17, IGKV1-33, IGKV1-39, IGKV1-5, IGKV1D-12, IGKV1D-16, IGKV2-29, IGKV2-30, IGKV2D-28, IGKV2D-30, IGKV2D-40, IGKV3-11, IGKV3-15, IGKV3-20, IGKV3D-20, IGKV4-1, IGKV5-2, IGLC1, IGLC2, IGLC3, IGLC6, IGLC7, IGLV, IGLV1-40, IGLV1-44, IGLV1-47, IGLV1-51, IGLV2-11, IGLV2-14, IGLV2-23, IGLV2-8, IGLV3-1, IGLV3-19, IGLV3-21, IGLV3-25, IGLV3-27, IGLV6-57, IGLV7-43, KLRC2, KLRD1, KLRK1, SYK, TRAC, TRAV19, TRAV29DV5, TRAV8-4, TRBC1, TRBV12-3, TRBV7-9, TREM2, TYROBP, V1-11, V1-13, V1-16, V1-20, V1-3, V1-5, V1-7, V1-9, V2-11, V2-15, V2-17, V2-19, V2-8, V3-2, V3-3, V3-4, V4-1, V4-2, V4-6, V5-1, V5-4, V5-6.
GRAP2 is acted on by [expression control] NFKB1.
GRAP2 is functionally linked, without direction, to [same complex, shared input] CBL, CD28, CD80, CD86, CRK, CRKL, CSF1, CSF1R, DBNL, FLT3, FLT3LG, FYB1, GAB2, GAB3, HCK, IL34, INPP5D, INPPL1, KIT, KITLG, MAP4K1, NCK1, NCK2, PAK1, PAK2, PAK3, PIK3CA, PIK3CB, PIK3CD, PIK3R1, PTPN11, SOS2, SRC, STAT1, STAT3, THOC5, YES1.
GRAP2 is inhibited by (-) [inhibition] CD101.